Pathway figure: Zoledronic acid inhibits osteoclastogenesis and bone resorptive function by suppressing RANKL-mediated NFKB and JNK and their downstream signalling pathways
Paper: Zoledronic acid inhibits osteoclastogenesis and bone resorptive function by suppressing RANKL-mediated NF-κB and JNK and their downstream signalling pathways. Xiao-Lin Huang, et al. Mol Med Rep. 2022 Feb;25(2):59. PMC8711024, F7
Possible Homo sapiens genes, matched automatically to the figure's text: TRAF6, NFATC1, 100187907, DCSTAMP

Caption: Schematic model for the action of ZOL treatment on the RANKL/RANK signalling pathway during osteoclast differentiation and bone resorption. The figure summarizes the results of the present study. Vertical arrows indicate either downregulation or inhibition of osteoclasts. TRAF6, tumour necrosis factor-associated factor 6; ZOL, zoledronic acid; JNK, c-Jun N-terminal kinase; ERK1/2, extracellular regulated protein kinases; TRAP, tartrate-resistant acid phosphatase; NF-κB, nuclear factor-κB; DC-STAMP, dendritic cell-specific transmembrane protein; CTR, calcitonin receptor; NFATc1, nuclear factor of activated T cells 1; RANKL, receptor activator of nuclear factor-κB ligand; IκBα, inhibitor of κBα; MAPK, mitogen-activated protein kinase.
